A KEGG ortholog group

Functional classification:
  KEGG Orthology (KO) > Brite Hierarchies > Protein families: signaling and cellular processes > Exosome
  Exosome > Exosomal proteins > Exosomal proteins of other body fluids (saliva and urine)

Name of this ortholog: annexin A13
KEGG ortholog K17099
Symbol: ANXA13

Genes in model organisms:
  Homo sapiens (human): ANXA13
  Mus musculus (house mouse): Anxa13
  Rattus norvegicus (rat): Anxa13
  Danio rerio (zebrafish): anxa13l, anxa13

Cross-references:
  GO: 0005544
  TC: 1.A.31

References:
  Iglesias JM et al. Comparative genetics and evolution of annexin A13 as the founder gene of vertebrate annexins. Mol Biol Evol 19:608-18 (2002) PMID:11961095
